A KEGG ortholog group

## Pathways
  Homologous recombination (map03440)

## Functional classification
  KEGG Orthology (KO) > Brite Hierarchies > Protein families: genetic information processing > DNA repair and recombination proteins
  DNA repair and recombination proteins > Eukaryotic type > DSBR (double strand breaks repair) > HR (homologous recombination) > Other HR factors

The ortholog described above: holliday junction resolvase GEN1/YEN1
KEGG ortholog K15338
Symbol: GEN1, YEN1
EC: 3.1.-.-

## Genes in model organisms
  Homo sapiens (human): GEN1
  Mus musculus (house mouse): Gen1
  Drosophila melanogaster (fruit fly): Gen
  Caenorhabditis elegans (nematode): gen-1
  Saccharomyces cerevisiae (budding yeast): YEN1
  Arabidopsis thaliana (thale cress): AT1G01880, AT3G48900
  Rattus norvegicus (rat): Gen1
  Danio rerio (zebrafish): gen1
  Oryza sativa japonica (Japanese rice): GEN2, GEN1

## Cross-references
  COG: COG0258
  GO: 0017108 0008821 0000400

## References
  Ip SC et al. Identification of Holliday junction resolvases from humans and yeast. Nature 456:357-61 (2008) PMID:19020614
  Rass U et al. Mechanism of Holliday junction resolution by the human GEN1 protein. Genes Dev 24:1559-69 (2010) PMID:20634321
  Lorenz A et al. The human Holliday junction resolvase GEN1 rescues the meiotic phenotype of a Schizosaccharomyces pombe mus81 mutant. Nucleic Acids Res 38:1866-73 (2010) PMID:20040574
